Adenosylcobalamin biosynthesis in Novosphingobium aromaticivorans (strain ATCC 700278 / DSM 12444 / CCUG 56034 / CIP 105152 / NBRC 16084 / F199)

Class: Cofactor biosynthesis

Member: Cobyric acid synthase, gene cobQ (Saro_0323), UniProt Q2GBK2
  Function: Catalyzes amidations at positions B, D, E, and G on adenosylcobyrinic A,C-diamide. NH(2) groups are provided by glutamine, and one molecule of ATP is hydrogenolyzed for each amidation.
  Evidence for the pathway: by sequence model

Sub-pathway: adenosylcobalamin from cob(II)yrinate a,c-diamide
Step 7 of 7: Adenosylcobinamide-GDP ribazoletransferase, gene cobS (Saro_0326), UniProt Q2GBJ9, EC 2.7.8.26
  alpha-ribazole + adenosylcob(III)inamide-GDP = adenosylcob(III)alamin + GMP + H(+) [RHEA:16049]
  alpha-ribazole 5'-phosphate + adenosylcob(III)inamide-GDP = adenosylcob(III)alamin 5'-phosphate + GMP + H(+) [RHEA:23560]
  Cofactors: Mg(2+)
  Location: Cell inner membrane; Multi-pass membrane protein
  Evidence for the pathway: by sequence model
